MNXR182109: phosphatidylserine decarboxylase

Reaction: CO2 (MNXM13) + 1-(11Z,14Z,17Z-eicoastrienoyl)-2-(9Z,12Z,15Z-octadecatrienoyl)-sn-glycero-3-phosphoethanolamine (MNXM32621) = H(+) (MNXM1) + 20:3-18:3-PS (MNXM32622)
Mass and charge balanced.
Compounds:
- CO2 (MNXM13; chebi:16526), CO2, charge 0, SMILES O=C=O
- 1-(11Z,14Z,17Z-eicoastrienoyl)-2-(9Z,12Z,15Z-octadecatrienoyl)-sn-glycero-3-phosphoethanolamine (MNXM32621; slm:000030785), C43H74NO8P, charge 0, SMILES CC/C=C\C/C=C\C/C=C\CCCCCCCCCC(=O)OC[C@H](COP(=O)([O-])OCC[NH3+])OC(=O)CCCCCCC/C=C\C/C=C\C/C=C\CC
- H(+) (MNXM1; mnx:PROTON), H, charge 1, SMILES [H+]
- 20:3-18:3-PS (MNXM32622; chebi:191345), C44H73NO10P, charge -1, SMILES CC/C=C\C/C=C\C/C=C\CCCCCCCCCC(=O)OC[C@H](COP(=O)([O-])OC[C@H]([NH3+])C(=O)[O-])OC(=O)CCCCCCC/C=C\C/C=C\C/C=C\CC
EC numbers: 4.1.1.65 (phosphatidylserine decarboxylase)

The same reaction in each source database:
- ModelSEED rxn36975 (phosphatidylserine decarboxylase; PHOSPHASERDECARB-RXN.c.metaexp.CPD-8389_CPD-8403; PS decarboxylase; phosphatidyl-L-serine carboxy-lyase; phosphatidyl-L-serine carboxy-lyase (phosphatidylethanolamine-forming)): H+ + 1-(11Z,14Z,17Z-eicosatrienoyl)-2-(9Z,12Z,15Z-octadecadienoyl)-sn-glycero-3-phosphoserine = CO2 + 1-(11Z,14Z,17Z-eicosatrienoyl)-2-(9Z,12Z,15Z-octadecatrienoyl)-sn-glycero-3-phosphoethanolamine
- ModelSEED rxn36998 (phosphatidylserine decarboxylase; PHOSPHASERDECARB-RXN.m.metaexp.CPD-8389_CPD-8403; PS decarboxylase; phosphatidyl-L-serine carboxy-lyase; phosphatidyl-L-serine carboxy-lyase (phosphatidylethanolamine-forming)): H+ + 1-(11Z,14Z,17Z-eicosatrienoyl)-2-(9Z,12Z,15Z-octadecadienoyl)-sn-glycero-3-phosphoserine = CO2 + 1-(11Z,14Z,17Z-eicosatrienoyl)-2-(9Z,12Z,15Z-octadecatrienoyl)-sn-glycero-3-phosphoethanolamine
